# ASXL3
Organism: Homo sapiens
Identifier: Q9C0F0
Protein name: Putative Polycomb group protein ASXL3

Regulation collected from pathway and interaction resources:
BAP1 (Ubiquitin carboxyl-terminal hydrolase BAP1) activates ASXL3 [SIGNOR; PMID 32669118]

Intercellular roles and location: intracellular, transmembrane